N-D-Ribosylpyrimidine (cpd02025) in ModelSEED biochemistry

formula C9H13N2O4, charge 1, mass 213.0; SMILES OC[C@H]1O[C@@H]([n+]2cccnc2)[C@H](O)[C@@H]1O; InChIKey UAGYHIZGHDGMCY-FNCVBFRFSA-N

Synonyms: Pyrimidine nucleoside

KEGG C03169

Consumed in:
- H2O + N-D-Ribosylpyrimidine <=> H+ + D-Ribose + Pyrimidine (rxn01563, EC 3.2.2.8)
- Phosphate + N-D-Ribosylpyrimidine <=> H+ + Pyrimidine + Ribose 1-phosphate (rxn01650, EC 2.4.2.2)
- H2O + N-D-Ribosylpyrimidine => H+ + Pyrimidine + beta-D-Ribofuranose (rxn15313, EC 3.2.2.8)